Dichlorvos
Mytilus trossulus, Comparative Toxicogenomics Database, MeSH D004006

Dichlorvos results in decreased activity of protein:
- ACHE (PMID 20390930)
